Scd3 (MGI:MGI:1353437)
GO-CAM causal activity model. Organism: Mus musculus.

Annotated activities:
- Scd3 acts causally upstream of or within monounsaturated fatty acid biosynthetic process [direct assay: PMID 16443825]
- Scd3 has not stearoyl-CoA 9-desaturase activity [direct assay: PMID 16443825]
- Scd3 has palmitoyl-CoA 9-desaturase activity [genetic interaction: PMID 16443825]